Relations of Homo sapiens NFASC in Comparative Toxicogenomics Database, through Pathway Commons
Pathway Commons computed the links between genes from records about chemicals. Many just mean that two genes share a chemical or a treatment in the cited papers.

NFASC has its expression controlled by NOG [PMID 27188386].
NFASC is affected by 17beta-estradiol [PMID 22574217]; Arsenic [PMID 25304211]; CGP 52608 [PMID 28238834]; N-Nitrosopyrrolidine [PMID 32234424]; O-methyleugenol [PMID 32234424]; aflatoxin B1 [PMID 22100608, 27153756, 30157460, 32234424]; aldehyde [PMID 25014914]; all-trans-retinoic acid [PMID 21934132]; benzo[a]pyrene [PMID 20127859, 27901495, 32234424]; benzo[e]pyrene [PMID 30157460]; bisphenol A [PMID 31601247, 33670352]; butanal [PMID 26079696]; calcitriol [PMID 26485663]; cisplatin [PMID 27392435]; cyclosporin A [PMID 27989131]; dorsomorphin [PMID 27188386]; doxorubicin [PMID 29803840]; fulvestrant [PMID 31601247]; ivermectin [PMID 32959892]; mercury dibromide [PMID 26272509, 27188386]; methapyrilene [PMID 30157460]; nickel sulfate [PMID 22714537]; p-chloromercuribenzoic acid [PMID 26272509, 27188386]; panobinostat [PMID 26272509, 27188386]; pentanal [PMID 26079696].
NFASC is affected by permethrin [PMID 37047231]; phenylmercury acetate [PMID 26272509, 27188386]; propanal [PMID 26079696]; rofecoxib [PMID 17070997]; sodium arsenite [PMID 29301061]; temozolomide [PMID 31758290]; trichostatin A [PMID 24935251]; valproic acid [PMID 23179753, 24935251, 25192806, 26272509, 27188386, 28001369 and 1 more].
NFASC is in a complex with RORA.